coumarins biosynthesis (engineered) (MetaCyc pathway; reactions matched in BKMS-react)

1. S-adenosyl-L-methionine + caffeoyl-CoA = S-adenosyl-L-homocysteine + feruloyl-CoA
   enzyme: caffeoyl-CoA O-methyltransferase (EC 2.1.1.104) [Arabidopsis thaliana At1g67980, At4g26220, CCOAOMT1]; tricin synthase (EC 2.1.1.175)
   note: natural substrates
   ids: KEGG R01942; MetaCyc CAFFEOYL-COA-O-METHYLTRANSFERASE-RXN; SABIO-RK 1995; BRENDA BR43863
2. L-tyrosine = trans-p-hydroxycinnamate + NH3
   enzyme: tyrosine ammonia-lyase (EC 4.3.1.23); phenylalanine ammonia-lyase (EC 4.3.1.24) [Arabidopsis thaliana PAL1, PAL2, PAL3, PAL4]; phenylalanine/tyrosine ammonia-lyase (EC 4.3.1.25); tyrosine 2,3-aminomutase (EC 5.4.3.6)
   note: natural substrates
   ids: KEGG R00737; MetaCyc RXN-9697; SABIO-RK 1100; BRENDA BR48920
3. L-tyrosine + FADH2 + O2 = L-(3,4-dihydroxy)phenylalanine + FAD + H2O
   enzyme:  (EC 1.14.14); 4-hydroxyphenylacetate 3-monooxygenase (EC 1.14.14.9) [Bacillus subtilis subsp. subtilis str. 168 yoaI]
   note: natural substrates
   ids: MetaCyc RXN-14990; BRENDA BS428763
4. trans-feruloyl-CoA + 2-oxoglutarate + O2 = trans-6-hydroxyferuloyl-CoA + succinate + CO2
   enzyme: feruloyl-CoA 6-hydroxylase (EC 1.14.11.61) [Arabidopsis thaliana F6'H1, F6'H2]
   note: natural substrates
   ids: MetaCyc RXN-12349; BRENDA BR52666
5. trans-4-coumaroyl-CoA + 2-oxoglutarate + O2 = 2,4-dihydroxycinnamoyl-CoA + succinate + CO2
   enzyme: trans-4-coumaroyl-CoA 2-hydroxylase (EC 1.14.11.62)
   note: natural substrates
   ids: MetaCyc RXN-12963; BRENDA BR52905
6. caffeoyl-CoA + 2-oxoglutarate + O2 = 6'-hydroxycaffeoyl-CoA + succinate + CO2
   enzyme:  (EC 1.14.11); feruloyl-CoA 6-hydroxylase (EC 1.14.11.61) [Arabidopsis thaliana F6'H1, F6'H2]
   note: natural substrates
   ids: MetaCyc RXN-16762; BRENDA BS447257
7. ATP + 4-coumarate + CoA = AMP + diphosphate + 4-coumaroyl-CoA
   enzyme: 4-coumarate-CoA ligase (EC 6.2.1.12) [Arabidopsis thaliana 4CL1, 4CL2, 4CL3, 4CL4, 4CLL1, 4CLL2, 4CLL3, 4CLL6, 4CLL8]; medium-chain acyl-CoA ligase (EC 6.2.1.2) [Homo sapiens ACSM2A, ACSM2B, ACSF2, ACSL3, ACSL6, ACSM1, ACSM3, ACSM4, ACSM5, ACSM6; Mus musculus Acsf2, Acsl3, Acsl6, Acsm1, Acsm2, Acsm3, Acsm4, Acsm5; Arabidopsis thaliana AAE11, AAE7]; phenylacetate-CoA ligase (EC 6.2.1.30) [Escherichia coli K-12 paaK]
   note: natural substrates
   ids: KEGG R01616; MetaCyc 4-COUMARATE--COA-LIGASE-RXN; SABIO-RK 1761; BRENDA BR63
8. ATP + caffeate + CoA = AMP + diphosphate + caffeoyl-CoA
   enzyme: 4-coumarate-CoA ligase (EC 6.2.1.12) [Arabidopsis thaliana 4CL1, 4CL2, 4CL3, 4CL4, 4CLL1, 4CLL2, 4CLL3, 4CLL6, 4CLL8]
   note: natural substrates
   ids: KEGG R01943; MetaCyc RXN-1126; SABIO-RK 12842,1996; BRENDA BS26
9. 4-coumaric acid + FADH2 + O2 = caffeic acid + FAD + H2O
   enzyme:  (EC 1.14.14); 4-hydroxyphenylacetate 3-monooxygenase (EC 1.14.14.9) [Bacillus subtilis subsp. subtilis str. 168 yoaI]
   note: natural substrates
   ids: MetaCyc RXN-14988; BRENDA BS428032
10. L-DOPA = 3,4-dihydroxy-trans-cinnamate + NH3
   enzyme: tyrosine ammonia-lyase (EC 4.3.1.23); phenylalanine/tyrosine ammonia-lyase (EC 4.3.1.25)
   note: natural substrates
   ids: MetaCyc RXN-14987; BRENDA BS445601
11. 6-Hydroxyferuloyl-CoA <=> Scopoletin + CoA
   enzyme:  (EC SPONTANEOUS)
   note: This conversion involves a trans-cis isomerization followed by a subsequent lactonization to close the side chain. Exact mechanism is unknown. No enzyme has been identified.; natural substrates
   ids: MetaCyc RXN-12350
12. 2,4,6-trihydroxycinnamoyl-CoA = esculetin + coenzyme A
   enzyme: no enzyme assigned
   note: This conversion involves a trans-cis isomerization followed by a subsequent lactonization to close the side chain. Exact mechanism is unknown. No enzyme has been identified.; natural substrates
   ids: MetaCyc RXN-16763
13. 2,4-Dihydroxycinnamoyl-CoA <=> Umbelliferone + CoA
   enzyme:  (EC SPONTANEOUS)
   note: This conversion involves a trans-cis isomerization followed by a subsequent lactonization that closes the side chain. It appears to be a spontaneous reaction.; natural substrates
   ids: MetaCyc RXN-12965
Gene names in square brackets are Swiss-Prot proteins with that EC number.